Reaction: (1R,4S)-1-hydroxymenth-8-en-2-one,NADPH:oxygen oxidoreductase
KEGG reaction R09390

Equation:
(1R,4S)-1-Hydroxy-2-oxolimonene + NADPH + Oxygen + H+ <=> (4S)-7-Hydroxy-4-isopropenyl-7-methyl-2-oxo-oxepanone + NADP+ + H2O

Compounds:
* H2O (C00001, H2O)
* NADPH (C00005, C21H30N7O17P3)
* NADP+ (C00006, C21H29N7O17P3)
* Oxygen (C00007, O2)
* H+ (C00080, H)
* (1R,4S)-1-Hydroxy-2-oxolimonene (C19083, C10H16O2)
* (4S)-7-Hydroxy-4-isopropenyl-7-methyl-2-oxo-oxepanone (C19084, C10H16O3)

Substrate-product pairs:
* NADPH / NADP+ (RC00001)
* (1R,4S)-1-Hydroxy-2-oxolimonene / (4S)-7-Hydroxy-4-isopropenyl-7-methyl-2-oxo-oxepanone (RC02520)

Pathways:
* Limonene degradation (map00903)
* Microbial metabolism in diverse environments (map01120)

Enzymes:
* monocyclic monoterpene ketone monooxygenase (EC 1.14.13.105)

Comment:
* subsequently R09391

Cross-references:
* RHEA: 53415
